DCAF7: innate immunity interactions
Curated in InnateDB. Organism: Homo sapiens.

RNF2 (RING1B) physically associates with DCAF7 (physical association). anti bait coimmunoprecipitation, epithelial cell, prostate gland, PMID 24457600